Understanding Extranuclear (Nongenomic) Androgen Signaling: What a frog oocyte can tell us about human biology
Understanding Extranuclear (Nongenomic) Androgen Signaling: What a frog oocyte can tell us about human biology. Aritro Sen, et al. Steroids. ;76(9):822-828. PMC4972037, F1

A) In Xenopus oocytes, testosterone binding to classical androgen receptors (ARs) cause a conformational change in the AR-PELP1-Gβγ complex that suppresses G-protein mediated constitutive signaling, leading to decreased intracellular cAMP levels. Once cAMP levels drop, downstream kinases are activated, starting with a small increase in MOS protein expression. MOS in turn activates the MEK-Erk pathway. Activated Erk phosphorylates paxillin, which in turn leads to increased MOS protein expression and more Erk activation. This positive feedback loop ultimately leads to activation of cyclin dependent kinase CDK1 and subsequent oocyte maturation. B) In Sertoli cells, testosterone binds to classical ARs leading to activation of Src that promotes phosphorylation of the epidermal growth factor receptor (EGFR), resulting in activation of the MAPK pathway (Raf-MEK-Erk). Once Erk is phosphorylated, it activates the kinase p90RSK, which promotes phosphorylation of the cAMP Response Element Binding (CREB) protein leading to increased transcription. C) In prostate cancer cells, androgen induces transactivation of the EGFR via matrix metalloproteinase (MMP)-mediated release of membrane-bound EGFR ligands. EGFR activation leads to Src-mediated phosphorylation of paxillin that is essential for subsequent activation of Ras/Raf/MEK/Erk pathway. Activated Erk in turn phosphorylates paxillin that regulates Erk-mediated downstream processes such as intranuclear transcription, proliferation, cell survival and migration.

Automatic matches of the figure's words to Homo sapiens gene names (unchecked): AR, SRC, PELP1, MOS, EGFR
